CDC37: innate immunity interactions
Curated in InnateDB. Organism: Homo sapiens.

- CDC37 interacts with CREB1 (physical association; CDC37 dna). chromatin immunoprecipitation assays, embryonic kidney cell line, PMID 15753290
- CDC37 interacts with IKBKG (physical association). tandem affinity purification, PMID 14743216; anti tag coimmunoprecipitation, embryonic kidney cell line, PMID 14743216; affinity chromatography technology, PMID 14743216; affinity chromatography technology, PMID 11864612; affinity chromatography technology, PMID 25036637
- CDC37 interacts with YWHAE (physical association). anti tag coimmunoprecipitation, epithelial cell, embryonic kidney cell line, PMID 20462248; affinity chromatography technology, PMID 20462248
- CDC37 physically interacts with IRAK1 (physical interaction). anti tag coimmunoprecipitation, kidney cell line, PMID 15647277
- Complex of 17 interactors (physical association). anti tag coimmunoprecipitation, epithelial cell, embryonic kidney cell line, PMID 21903422
- Complex of 3 interactors (physical association). anti tag coimmunoprecipitation, epithelial cell, embryonic kidney cell line, PMID 21903422
- Complex of 5 interactors (physical association). anti tag coimmunoprecipitation, epithelial cell, embryonic kidney cell line, PMID 21903422
- Complex of 7 interactors (physical association). anti tag coimmunoprecipitation, epithelial cell, embryonic kidney cell line, PMID 21903422
- Complex of 9 interactors (physical association). anti tag coimmunoprecipitation, epithelial cell, embryonic kidney cell line, PMID 21903422
- HSP90AA1 physically interacts with CDC37 (physical interaction). coimmunoprecipitation, kidney cell line, PMID 15647277; pull down, PMID 9685350
- IKBKB interacts with CDC37 (physical association). coimmunoprecipitation, epithelial cell, cervical cancer cell line, PMID 11864612; pull down, PMID 11864612; affinity chromatography technology, PMID 11864612
- IKBKG physically interacts with CDC37 (physical interaction). coimmunoprecipitation, epithelial cell, cervical cancer cell line, PMID 11864612